# Pde1b
Organism: Mus musculus
Protein name: Dual specificity calcium/calmodulin-dependent 3',5'-cyclic nucleotide phosphodiesterase 1B

Ligands in cell-cell communication lists:
Calm1 (Calmodulin-1): listed by Cain 2020, NicheNet v1, OmniPath ligrecextra; stimulation; PMID 32196115, 3021730
Calm2 (Calmodulin-2): listed by Cain 2020, NicheNet v1
Calm3 (Calmodulin-3): listed by Cain 2020